Pbxip1 (MGI:MGI:2441670)
GO-CAM causal activity model. Organism: Mus musculus.

Annotated activities:
- Pbxip1 acts causally upstream of or within extracellular matrix disassembly (occurs in articular cartilage; input Col2a1) [PMID 30659184]
- Pbxip1 acts causally upstream of or within production of molecular mediator involved in inflammatory response (input Adamts5) [PMID 30659184]
- Pbxip1 acts causally upstream of or within gene expression (occurs in chondrocyte; input Dcn) [PMID 30659184]
- Pbxip1 acts causally upstream of or within positive regulation of chondrocyte proliferation [PMID 30659184]
- Pbxip1 acts causally upstream of or within gene expression involved in extracellular matrix organization (occurs in cartilage; input Acan) [PMID 30659184]
- Pbxip1 acts causally upstream of or within positive regulation of DNA-templated transcription [PMID 30659184]
- Pbxip1 acts causally upstream of or within gene expression (input Pbx1) [PMID 30659184]
- Pbxip1 acts causally upstream of or within production of molecular mediator involved in inflammatory response (input Il1a) [PMID 30659184]
- Pbxip1 acts causally upstream of or within gene expression involved in extracellular matrix organization (occurs in cartilage; input Col2a1) [PMID 30659184]
- Pbxip1 acts causally upstream of or within production of molecular mediator involved in inflammatory response (input Tnf) [PMID 30659184]
- Pbxip1 acts causally upstream of or within gene expression (input Gdf5) [PMID 30659184]
- Pbxip1 acts causally upstream of or within production of molecular mediator involved in inflammatory response (input Tnf; input Mmp13; input Il1a; input Adamts5) [PMID 30659184]
- Pbxip1 acts causally upstream of or within cell adhesion (occurs in chondrocyte) [PMID 30659184]
- Pbxip1 acts causally upstream of or within extracellular matrix disassembly (occurs in articular cartilage; input Col10a1) [PMID 30659184]
- Pbxip1 acts causally upstream of or within gene expression (occurs in chondrocyte; input Hmox1) [PMID 30659184]
- Pbxip1 acts causally upstream of or within extracellular matrix disassembly (occurs in articular cartilage; input Acan) [PMID 30659184]
- Pbxip1 acts causally upstream of or within cell migration (occurs in chondrocyte) [PMID 30659184]
- Pbxip1 acts causally upstream of or within gene expression (occurs in chondrocyte; input Smurf2) [PMID 30659184]
- Pbxip1 acts causally upstream of or within gene expression (occurs in chondrocyte; input Ehd3) [PMID 30659184]
- Pbxip1 acts causally upstream of or within positive regulation of Wnt signaling pathway (input Lef1) [PMID 30659184]
- Pbxip1 acts causally upstream of or within production of molecular mediator involved in inflammatory response (input Mmp13) [PMID 30659184]
- Pbxip1 acts causally upstream of or within articular cartilage development [PMID 30659184]
- Pbxip1 has protein binding; input Ctnnb1; occurs in cytoplasm [PMID 30659184]
- Pbxip1 has protein binding; input Lef1; occurs in chondrocyte; occurs in nucleus [PMID 30659184]
- Pbxip1 has protein binding; input Ep300 [PMID 30659184]
- Pbxip1 has protein binding; input Ctnnb1; occurs in nucleus [PMID 30659184]
- Pbxip1 has transcription coactivator activity; occurs in chondrocyte [PMID 30659184]
- Pbxip1 has transcription coactivator activity; input Ccnd1; input Cul1; input Fzd1; input Lrp5; input Myc; input Wnt9a [PMID 30659184]
- Pbxip1 has transcription coactivator activity [PMID 30659184]
Other statements:
- Pbxip1 (located in chromatin (part of chondrocyte)) [PMID 30659184]
- Pbxip1 (located in cytoplasm) [PMID 30659184]
- Pbxip1 (located in nucleus) [PMID 30659184]
- Pbxip1 (part of transcription regulator complex (part of chondrocyte)) [PMID 30659184]